Organism: Homo sapiens
Source: CellPhoneDB v5

Ligand -> receptor pairs (+ joins subunits):
- 2arachidonoylglycerol (made or released through DAGLA) -> CNR1 (ligand-receptor)
- 2arachidonoylglycerol (made or released through DAGLA) -> CNR2 (ligand-receptor)
- 2arachidonoylglycerol (made or released through DAGLA) -> GPR55 (ligand-receptor)
- 2arachidonoylglycerol (made or released through DAGLB) -> CNR1 (ligand-receptor)
- 2arachidonoylglycerol (made or released through DAGLB) -> CNR2 (ligand-receptor)
- 2arachidonoylglycerol (made or released through DAGLB) -> GPR55 (ligand-receptor)

Ligand-side genes: DAGLA (Diacylglycerol lipase-alpha); DAGLB (Diacylglycerol lipase-beta)
Receptor genes: CNR1 (Cannabinoid receptor 1); CNR2 (Cannabinoid receptor 2); GPR55 (G protein-coupled receptor 55)

Signalling family: Signaling by Arachidonoylglycerol